Relations of Homo sapiens MIR520D in Comparative Toxicogenomics Database, through Pathway Commons

MIR520D is affected by Mercury [PMID 26252056]; progesterone [PMID 22950660].